EC 5.4.99.55: delta-amyrin synthase

Reaction catalysed:
- (S)-2,3-epoxysqualene = delta-amyrin
Comments:
- The enzyme from tomato (Solanum lycopersicum) gives 48% delta-amyrin, 18% alpha-amyrin, 13% beta-amyrin and traces of three or four other triterpenoid alcohols.
- See also EC 5.4.99.40 and EC 5.4.99.39.
Class: Isomerases (EC 5.-.-.-) > Intramolecular transferases (EC 5.4.-.-) > Transferring other groups (EC 5.4.99.-)
Rhea reactions: (S)-2,3-epoxysqualene = delta-amyrin (RHEA:31883)

Swiss-Prot proteins (1 in 1 organisms):
- Solanum lycopersicum (Tomato) (Lycopersicon esculentum): TTS2 (E7DN64)
